N1-hydroxy-roquefortine C (cpd34613) in ModelSEED biochemistry

formula C22H23N5O3, charge 0, mass 405.455; SMILES C=CC(C)(C)C12CC3C(=O)N/C(=C/c4cnc[nH]4)C(=O)N3C1N(O)c1ccccc12; InChIKey NNCYWYKIMLRIRQ-OQLLNIDSSA-N

Synonyms: roquefortine C N1-hydroxyamine

MetaCyc CPD-17392

Formed in:
- O2 + Reduced flavin + roquefortine C <=> H2O + H+ + Flavin + N1-hydroxy-roquefortine C (rxn44657)
Consumed in:
- S-Adenosyl-L-methionine + N1-hydroxy-roquefortine C <=> S-Adenosyl-homocysteine + H+ + roquefortine F (rxn41854)
- O2 + Reduced flavin + N1-hydroxy-roquefortine C <=> 2 H2O + H+ + Flavin + roquefortine L (rxn47397)